Organism: Trichoderma virens Gv29-8
Core enzymes: HR-PKS

Genes, in cluster order
- virL (TRIVIDRAFT_47190; XP_013952627.1): short-chain dehydrogenase/reductase VirL
- virK (TRIVIDRAFT_47153; XP_013952628.1): short-chain dehydrogenase/reductase VirK
- virJ (TRIVIDRAFT_81025; XP_013952629.1): glutamyl-tRNA synthetase VirJ
- virI (TRIVIDRAFT_68450; XP_013952630.1): FAD-linked oxidoreductase VirI
- virH (TRIVIDRAFT_68451; XP_013952631.1): cupin domain-containing protein VirH
- virG (TRIVIDRAFT_47324; XP_013952632.1): short-chain dehydrogenase/reductase VirG
- virF (TRIVIDRAFT_134898; XP_013952633.1): FAD-linked oxidoreductase VirF
- virE (TRIVIDRAFT_47601; XP_013952634.1): cytochrome P450 monooxygenase VirE
- virD (TRIVIDRAFT_225746; XP_013952635.1): short-chain dehydrogenase/reductase VirD
- virC (TRIVIDRAFT_194203; XP_013952636.1): cupin domain-containing protein VirC
- virB (TRIVIDRAFT_158432; XP_013952637.1): short-chain dehydrogenase/reductase VirB
- virA (TRIVIDRAFT_47407; XP_013952638.1): polyketide synthase VirA

References: PMID 31790246, doi:10.1021/jacs.9b09669

The cluster makes trichoxide (FunBGCs FBGC00192).